Relations of Homo sapiens VSNL1 in Comparative Toxicogenomics Database, through Pathway Commons
Pathway Commons computed the links between genes from records about chemicals. Many just mean that two genes share a chemical or a treatment in the cited papers.

VSNL1 has its expression controlled by NOG [PMID 27188386]; TGFB1 [PMID 30165855].
VSNL1 is affected by 1-chloro-2,4-dinitrobenzene; 17beta-estradiol [PMID 20106945, 30165855]; 2,3,7,8-tetrachlorodibenzodioxine [PMID 11007951, 20106945, 21632981, 32109520]; 2-methylcholine [PMID 21179406]; Arsenic [PMID 32525701]; Arsenic Trioxide [PMID 26705709]; CGP 52608 [PMID 28238834]; O-methyleugenol [PMID 32234424]; S-(1,2-dichlorovinyl)-L-cysteine [PMID 35811015]; aflatoxin B1 [PMID 20106945, 27153756]; all-trans-retinoic acid [PMID 21934132, 23724009]; aristolochic acid A [PMID 33212167]; arsenite(3-) [PMID 23974009]; azathioprine [PMID 22623647]; benzo[a]pyrene [PMID 20106945, 21632981, 22316170, 26238291, 27901495, 32234424]; benzo[e]pyrene [PMID 30157460]; bis(2-ethylhexyl) phthalate [PMID 31163220]; bisphenol A [PMID 25181051, 30903817, 31601247, 31715268, 32156529]; cadmium atom [PMID 24376830, 35301059]; calcitriol [PMID 16002434]; cannabidiol [PMID 33244087]; copper(II) sulfate [PMID 19549813]; cycloheximide [PMID 11007951]; cyclosporin A [PMID 20106945, 25562108, 27989131]; dicrotophos [PMID 28302478].
VSNL1 is affected by dorsomorphin [PMID 27188386]; doxorubicin [PMID 29803840]; fulvestrant [PMID 31601247]; hydrogen peroxide [PMID 20044591, 23410634]; hydroquinone [PMID 31256213]; ivermectin [PMID 32959892]; lead(0) [PMID 28903495]; leflunomide [PMID 28988120]; lipopolysaccharide [PMID 35811015]; menadione [PMID 23410634]; methapyrilene [PMID 30157460]; methylmercury chloride [PMID 28001369]; nickel atom [PMID 24768652, 25583101]; paracetamol [PMID 22230336, 26690555, 29067470, 33387578]; perfluorononanoic acid [PMID 32588087]; perfluorooctanoic acid [PMID 26879310]; phenylmercury acetate [PMID 26272509, 27188386]; quercetin [PMID 21632981]; rotenone [PMID 29955902]; silicon dioxide [PMID 25351596]; sodium arsenite [PMID 28589171, 29301061, 34032870, 37682722]; sunitinib [PMID 31533062]; temozolomide [PMID 31758290]; tert-butyl hydroperoxide [PMID 23410634]; trichostatin A [PMID 24935251, 26272509, 27188386].
VSNL1 is affected by triclosan [PMID 30510588]; uranium atom [PMID 15672453]; urethane [PMID 28818685]; valproic acid [PMID 19101580, 23179753, 24383497, 24896083, 26272509, 27188386 and 2 more].
VSNL1 is in a complex with RORA.